Ortholog: two-component system, OmpR family, aerobic respiration control protein ArcA
KEGG ortholog K07773
Symbol: arcA

Pathways:
  Two-component system (map02020)
  Biofilm formation - Escherichia coli (map02026)

Functional classification:
  KEGG Orthology (KO) > Brite Hierarchies > Protein families: signaling and cellular processes > Two-component system
  Two-component system > OmpR family > ArcB-ArcA (anoxic redox control)

Genes in model organisms:
  Escherichia coli K-12 MG1655: arcA

Cross-references:
  COG: COG0745
  GO: 0000156

References:
  Loui C et al. Role of the ArcAB two-component system in the resistance of Escherichia coli to reactive oxygen stress. BMC Microbiol 9:183 (2009) doi:10.1186/1471-2180-9-183
